Organism: Acidimicrobium ferrooxidans (strain DSM 10331 / JCM 15462 / NBRC 103882 / ICP)

Member: Proteasome-associated ATPase, gene arc (Afer_0907), UniProt C7LYP4
  Function: ATPase which is responsible for recognizing, binding, unfolding and translocation of pupylated proteins into the bacterial 20S proteasome core particle. May be essential for opening the gate of the 20S proteasome via an interaction with its C-terminus, thereby allowing substrate entry and access to the site of proteolysis. Thus, the C-termini of the proteasomal ATPase may function like a 'key in a lock' to induce gate opening and therefore regulate proteolysis.
  Evidence for the pathway: by sequence model
Member: Pup--protein ligase, gene pafA (Afer_0912), UniProt C7LYP9, EC 6.3.1.19
  ATP + [prokaryotic ubiquitin-like protein]-L-glutamate + [protein]-L-lysine = ADP + phosphate + N(6)-([prokaryotic ubiquitin-like protein]-gamma-L-glutamyl)-[protein]-L-lysine.
  Evidence for the pathway: by sequence model
Member: Proteasome subunit alpha, gene prcA (Afer_0911), UniProt C7LYP8
  Regulation: The formation of the proteasomal ATPase ARC-20S proteasome complex, likely via the docking of the C-termini of ARC into the intersubunit pockets in the alpha-rings, may trigger opening of the gate for substrate entry. Interconversion between the open-gate and close-gate conformations leads to a dynamic regulation of the 20S proteasome proteolysis activity.
  Location: Cytoplasm
  Function: Component of the proteasome core, a large protease complex with broad specificity involved in protein degradation.
  Evidence for the pathway: by sequence model
Member: Proteasome subunit beta, gene prcB (Afer_0910), UniProt C7LYP7, EC 3.4.25.1
  Cleavage of peptide bonds with very broad specificity.
  Regulation: The formation of the proteasomal ATPase ARC-20S proteasome complex, likely via the docking of the C-termini of ARC into the intersubunit pockets in the alpha-rings, may trigger opening of the gate for substrate entry. Interconversion between the open-gate and close-gate conformations leads to a dynamic regulation of the 20S proteasome proteolysis activity.
  Location: Cytoplasm
  Function: Component of the proteasome core, a large protease complex with broad specificity involved in protein degradation.
  Evidence for the pathway: by sequence model

Pathway: proteasomal Pup-dependent pathway (protein degradation) in Acidimicrobium ferrooxidans (strain DSM 10331 / JCM 15462 / NBRC 103882 / ICP).
